# Excitatory amino acid transporter 3
Class: transporter
Family: Glutamate transporter subfamily
Genes: human SLC1A1; mouse Slc1a1; rat Slc1a1

Ligands:
1. DL-TBOA (inhibitor, inhibition, non-selective; pIC50 5.1; human; PMID 11078189)
2. L-β-BA (inhibitor, inhibition, non-selective; pKi 6.1; human; [3H]D-aspartate uptake assay; PMID 16183084)
3. NBI-59159 (inhibitor, inhibition, non-selective; pIC50 7.1; human; PMID 17017964)
4. [3H]D-aspartic acid (non-selective; human)
5. [3H]ETB-TBOA (binding, non-selective; pKd 6.5; rat; PMID 17047096)
6. [3H]L-aspartic acid (non-selective; human)